Compound: Phenolsulfonphthalein
KEGG compound C12600
Also called: Phenol red

[Properties]
Formula: C19H14O5S
Exact mass: 354.0562
Mol weight: 354.38

[Comment]
Same as: D01200

[Cross-references]
CAS: 143-74-8
PubChem: 582990
NIKKAJI: J5.823H
